deguelin
Rattus norvegicus, Comparative Toxicogenomics Database, MeSH C107676

Interactions in context:
- deguelin promotes the reaction [Oxygen deficiency results in increased expression of CCL2 mRNA] (PMID 22745725)
- [deguelin co-treated with Oxygen deficiency] results in increased expression of CD163 mRNA (PMID 22745725)
- deguelin inhibits the reaction [Perfadex results in increased expression of IFNG protein] (PMID 22745725)
- deguelin inhibits the reaction [Oxygen deficiency results in decreased expression of IL4 mRNA] (PMID 22745725)
- deguelin inhibits the reaction [Perfadex results in decreased expression of IL6 protein] (PMID 22745725)
- deguelin promotes the reaction [Oxygen deficiency results in increased expression of MRC1 mRNA] (PMID 22745725)
